Organism: Debaryomyces hansenii (strain ATCC 36239 / CBS 767 / BCRC 21394 / JCM 1990 / NBRC 0083 / IGC 2968) (Yeast) (Torulaspora hansenii)

Member: NADH-cytochrome b5 reductase 1, gene CBR1 (DEHA2C07238g), UniProt Q6BUX2, EC 1.6.2.2
  2 Fe(III)-[cytochrome b5] + NADH = 2 Fe(II)-[cytochrome b5] + NAD(+) + H(+) [RHEA:46680]
  2 Fe(3+)-[Dph3] + NADH => 2 Fe(2+)-[Dph3] + NAD(+) + H(+) [RHEA:71231]
  Cofactors: FAD
  Location: Mitochondrion outer membrane; Single-pass membrane protein
  Function: NADH-dependent reductase for DPH3 and cytochrome b5. Required for the first step of diphthamide biosynthesis, a post-translational modification of histidine which occurs in elongation factor 2. DPH1 and DPH2 transfer a 3-amino-3-carboxypropyl (ACP) group from S-adenosyl-L-methionine (SAM) to a histidine residue, the reaction is assisted by a reduction system comprising DPH3 and a NADH-dependent reductase, predominantly CBR1. By reducing DPH3, also involved in the formation of the tRNA wobble base modification mcm5s 2U (5-methoxycarbonylmethyl-2-thiouridine), mediated by the elongator complex. The cytochrome b5/NADH cytochrome b5 reductase electron transfer system supports the catalytic activity of several sterol biosynthetic enzymes.
  Evidence for the pathway: by similarity
Member: 2-(3-amino-3-carboxypropyl)histidine synthase subunit 1, gene DPH1 (DEHA2E10758g), UniProt Q6BPU5, EC 2.5.1.108
  L-histidyl-[translation elongation factor 2] + S-adenosyl-L-methionine = 2-[(3S)-amino-3-carboxypropyl]-L-histidyl-[translation elongation factor 2] + S-methyl-5'-thioadenosine + H(+) [RHEA:36783]
  Cofactors: [4Fe-4S] cluster
  Location: Cytoplasm
Member: 2-(3-amino-3-carboxypropyl)histidine synthase subunit 2, gene DPH2 (DEHA2F05830g), UniProt Q6BMF6
  Cofactors: [4Fe-4S] cluster
  Location: Cytoplasm
  Function: Required for the first step of diphthamide biosynthesis, a post-translational modification of histidine which occurs in elongation factor 2. DPH1 and DPH2 transfer a 3-amino-3-carboxypropyl (ACP) group from S-adenosyl-L-methionine (SAM) to a histidine residue, the reaction is assisted by a reduction system comprising DPH3 and a NADH-dependent reductase, predominantly CBR1 (By similarity). Facilitates the reduction of the catalytic iron-sulfur cluster found in the DPH1 subunit (By similarity).
  Evidence for the pathway: by similarity
Member: Diphthamide biosynthesis protein 3, gene DPH3 (DEHA2C15400g), UniProt Q6BTW5
  [3Fe-4S](1+)-[protein] + Fe(2+)-[Dph3] = [3Fe-4S](0)-[protein] + Fe(3+)-[Dph3] [RHEA:71235]
  2 [3Fe-4S](0)-[protein] + 2 Fe(2+)-[Dph3] + NADH = 2 [4Fe-4S](1+)-[protein] + 2 [Dph3] + NAD(+) + H(+) [RHEA:71239]
  Cofactors: Fe(2+)
  Location: Cytoplasm. Nucleus
  Evidence for the pathway: by similarity
Member: Diphthamide biosynthesis protein 4, gene DPH4 (DEHA2E14828g), UniProt Q6BPC1
  Location: Cytoplasm. Nucleus
  Function: Required for the first step of diphthamide biosynthesis, the transfer of 3-amino-3-carboxypropyl from S-adenosyl-L-methionine to a histidine residue. Diphthamide is a post-translational modification of histidine which occurs in elongation factor 2 (By similarity).
Member: Diphthine methyl ester synthase, gene DPH5 (DEHA2E23914g), UniProt Q6BN80, EC 2.1.1.314
  2-[(3S)-amino-3-carboxypropyl]-L-histidyl-[translation elongation factor 2] + 4 S-adenosyl-L-methionine = diphthine methyl ester-[translation elongation factor 2] + 4 S-adenosyl-L-homocysteine + 3 H(+) [RHEA:42652]
  Location: Cytoplasm

Pathway: peptidyl-diphthamide biosynthesis (protein modification) in Debaryomyces hansenii (strain ATCC 36239 / CBS 767 / BCRC 21394 / JCM 1990 / NBRC 0083 / IGC 2968) (Yeast) (Torulaspora hansenii).
